One subsystem of sintGEM, a genome-scale metabolic model of Sungouiella intermedia: 32 reactions and 16 genes.

1. adenosylmethionine decarboxylase, EC 4.1.1.50
   H+ + S-adenosyl-L-methionine -> CO2 + S-adenosylmethioninamine  (cytoplasm)
   Genes: YOL052C [Seq_944]
   Evidence: PMID 3087344

2. spermidine synthase, EC 2.5.1.16
   putrescine + S-adenosylmethioninamine -> 5'-S-methyl-5'-thioadenosine + H+ + spermidine  (cytoplasm)
   Genes: YPR069C [Seq_2877]

3. spermine synthase, EC 2.5.1.22
   S-adenosylmethioninamine + spermidine -> 5'-S-methyl-5'-thioadenosine + H+ + spermine  (cytoplasm)
   Genes: YLR146C [Seq_1266]

4. poylamine oxidase, EC 1.5.3.17
   H2O + oxygen + spermine -> 3-aminopropanal + hydrogen peroxide + spermidine  (cytoplasm)
   Genes: YMR020W [Seq_2030]
   Evidence: PMID 12670477

5. aldehyde dehydrogenase (acetylaldehyde, NAD), EC 1.2.1.5
   acetaldehyde + H2O + NAD -> acetate + 2 H+ + NADH  (mitochondrion)
   Genes: YER073W [Seq_3997]
   Evidence: PMID 15256563

6. aldehyde dehydrogenase (acetylaldehyde, NADP), EC 1.2.1.5
   acetaldehyde + H2O + NADP(+) -> acetate + 2 H+ + NADPH  (mitochondrion)
   Genes: YER073W [Seq_3997]
   Evidence: PMID 15256563

7. aldehyde dehydrogenase (indole-3-acetaldehyde, NAD), EC 1.2.1.5
   H2O + indol-3-ylacetaldehyde + NAD -> 2 H+ + indole-3-acetate + NADH  (mitochondrion)
   Genes: YER073W [Seq_3997]

8. aldehyde dehydrogenase (indole-3-acetaldehyde, NADP), EC 1.2.1.5
   H2O + indol-3-ylacetaldehyde + NADP(+) -> 2 H+ + indole-3-acetate + NADPH  (mitochondrion)
   Genes: YER073W [Seq_3997]
   Evidence: PMID 9675847

9. Aminobutyraldehyde dehydrogenase, EC 1.2.1.5
   4-aminobutanal + H2O + NAD -> gamma-aminobutyrate + 2 H+ + NADH  (mitochondrion)
   Genes: YER073W [Seq_3997]

10. arginase, EC 3.5.3.1
   H2O + L-arginine -> ornithine + urea  (cytoplasm)
   Genes: YPL111W [Seq_4807]

11. ornithine decarboxylase, EC 4.1.1.17
   H+ + ornithine -> CO2 + putrescine  (cytoplasm)
   Genes: YKL184W [Seq_3367]

12. ornithine transaminase, EC 2.6.1.13
   2-oxoglutarate + ornithine -> L-glutamate + L-glutamic 5-semialdehyde  (cytoplasm)
   Genes: YLR438W [Seq_2494]

13. aspartate transaminase, EC 2.6.1.1
   2-oxoglutarate + L-aspartate <-> L-glutamate + oxaloacetate  (cytoplasm)
   Genes: YLR027C [Seq_4704] or YKL106W [Seq_985]
   Evidence: PMID 1859361

14. glutamate 5-kinase, EC 2.7.2.11
   ATP + L-glutamate -> ADP + L-gamma-glutamyl phosphate  (cytoplasm)
   Genes: YDR300C [Seq_1948]

15. glutamate-5-semialdehyde dehydrogenase, EC 1.2.1.41
   H+ + L-gamma-glutamyl phosphate + NADPH -> L-glutamic 5-semialdehyde + NADP(+) + phosphate  (cytoplasm)
   Genes: YOR323C [Seq_3045]

16. aldehyde dehydrogenase (acetaldehyde, NADP), EC 1.2.1.4
   acetaldehyde + H2O + NADP(+) -> acetate + 2 H+ + NADPH  (cytoplasm)
   Genes: YER073W [Seq_3997]
   Evidence: PMID 15256563

17. aldehyde dehydrogenase (indole-3-acetaldehyde, NADP), EC 1.2.1.4
   H2O + indol-3-ylacetaldehyde + NADP(+) -> 2 H+ + indole-3-acetate + NADPH  (cytoplasm)
   Genes: YER073W [Seq_3997]

18. cytosine deaminase, EC 3.5.4.1
   cytosine + H+ + H2O -> ammonium + uracil  (cytoplasm)
   Genes: YPR062W [Seq_4998]

19. L-1-pyrroline-3-hydroxy-5-carboxylate dehydrogenase, EC 1.2.1.88
   1-pyrroline-3-hydroxy-5-carboxylic acid + 2 H2O + NAD <-> erythro-4-hydroxy-L-glutamic acid + H+ + NADH  (mitochondrion)
   Genes: YHR037W [Seq_1802]

20. L-4-hydroxyglutamate semialdehyde dehydrogenase, EC 1.2.1.88
   H2O + L-4-hydroxyglutamic semialdehyde + NAD <-> erythro-4-hydroxy-L-glutamic acid + 2 H+ + NADH  (mitochondrion)
   Genes: YHR037W [Seq_1802]

21. L-erythro-4-hydroxyglutamate:2-oxoglutarate aminotransferase, EC 2.6.1.1
   2-oxoglutarate + erythro-4-hydroxy-L-glutamic acid -> 4-hydroxy-2-oxoglutarate + L-glutamate  (mitochondrion)
   Genes: YKL106W [Seq_985]

22. 1-pyrroline-5-carboxylate dehydrogenase, EC 1.2.1.88
   1-pyrroline-5-carboxylate + 2 H2O + NAD <-> H+ + L-glutamate + NADH  (mitochondrion)
   Genes: YHR037W [Seq_1802]
   Evidence: PMID 387737

23. aspartate transaminase, EC 2.6.1.1
   L-glutamate + oxaloacetate -> 2-oxoglutarate + L-aspartate  (mitochondrion)
   Genes: YKL106W [Seq_985]
   Evidence: PMID 1482685

24. L-erythro-4-hydroxyglutamate:2-oxoglutarate aminotransferase, EC 2.6.1.1
   2-oxoglutarate + erythro-4-hydroxy-L-glutamic acid -> 4-hydroxy-2-oxoglutarate + L-glutamate  (cytoplasm)
   Genes: YLR027C [Seq_4704]

25. L-hydroxyproline reductase (NADP), EC 1.5.1.2
   1-pyrroline-3-hydroxy-5-carboxylic acid + 2 H+ + NADPH -> L-proline + NADP(+)  (cytoplasm)
   Genes: YER023W [Seq_4815]

26. poylamine oxidase, EC 1.5.3.17
   H2O + N(1)-acetylspermine + oxygen -> 3-aminopropanal + hydrogen peroxide + N(1)-acetylspermidine  (cytoplasm)
   Genes: YMR020W [Seq_2030]
   Evidence: PMID 12670477

27. polyamine oxidase, EC 1.5.3.17
   H2O + N(1)-acetylspermidine + oxygen -> 3-aminopropanal + hydrogen peroxide + N-acetylputrescine  (cytoplasm)
   Genes: YMR020W [Seq_2030]
   Evidence: PMID 12670477

28. proline oxidase (NAD), EC 1.5.5.2
   FAD + L-proline -> 1-pyrroline-5-carboxylate + FADH2  (mitochondrion)
   Genes: YLR142W [Seq_5314]

29. pyrroline-5-carboxylate reductase, EC 1.5.1.2
   1-pyrroline-5-carboxylate + 2 H+ + NADPH -> L-proline + NADP(+)  (cytoplasm)
   Genes: YER023W [Seq_4815]

30. aspartate transaminase, EC 2.6.1.1
   2-oxoglutarate + L-aspartate <-> L-glutamate + oxaloacetate  (peroxisome)
   Genes: YLR027C [Seq_4704]
   Evidence: PMID 9288922

31. tyrosine transaminase, EC 2.6.1.1
   3-(4-hydroxyphenyl)pyruvate + L-glutamate -> 2-oxoglutarate + L-tyrosine  (peroxisome)
   Genes: YLR027C [Seq_4704]

32. L-erythro-4-hydroxyglutamate:2-oxoglutarate aminotransferase, EC 2.6.1.1
   2-oxoglutarate + erythro-4-hydroxy-L-glutamic acid -> 4-hydroxy-2-oxoglutarate + L-glutamate  (peroxisome)
   Genes: YLR027C [Seq_4704]

Genes: YHR037W, YOL052C, YER073W, YPL111W, YLR027C, YKL106W, YPR062W, YDR300C, YOR323C, YER023W, YKL184W, YLR438W, YMR020W, YLR142W, YPR069C, YLR146C

Subsystem: Arginine and proline metabolism